# MFS transporter, ACS family, 4-hydroxyphenylacetate permease
KEGG ortholog K02511
Symbol: hpaX

Functional classification:
* KEGG Orthology (KO) > Brite Hierarchies > Protein families: signaling and cellular processes > Transporters
* Transporters > Major facilitator superfamily (MFS) > Organic acid transporters > Anion:cation symporter (ACS) family

Cross-references:
* COG: COG2271
* TC: 2.A.1.14.9

References:
* Prieto MA et al. Molecular characterization of the 4-hydroxyphenylacetate catabolic pathway of Escherichia coli W: engineering a mobile aromatic degradative cluster. J Bacteriol 178:111-20 (1996) PMID:8550403
* Prieto MA and Garcia JL. Identification of the 4-hydroxyphenylacetate transport gene of Escherichia coli W: construction of a highly sensitive cellular biosensor. FEBS Lett 414:293-7 (1997) PMID:9315705
